OptFlux repository model AraGEM: ThPP transporter
Organism: Arabidopsis thaliana
1 reaction.

1. TCM26
   Thiamin diphosphate_c [cytosol] <=> Thiamin diphosphate_m [mitochondrion]